Pathway figure: Norepinephrine, beyond the Synapse: Coordinating Epigenetic Codes for Memory
Paper: Norepinephrine, beyond the Synapse: Coordinating Epigenetic Codes for Memory. Sabyasachi Maity, et al. Int J Mol Sci. 2022 Sep;23(17):9916. PMC9456295, F2
Text mining of the figure suggests these Homo sapiens genes: EIF4E, MT-TA, MTOR, EEF2
Text mining of the figure suggests these Mus musculus genes: Eif4e, mt-Ta, ac, H3, Mtor, Eef2

Caption: Signaling pathway linking beta-adrenergic receptors to regulation of the epigenome. Norepinephrine couples to ERK signaling which regulates cytoplasmic protein synthesis and initiates downstream signals that alter epigenetic markers. During NE-LTP, NMDARs are similarly recruited and act synergistically to upregulate translation and alter the epigenome. Intracellular signaling mechanisms also recruit (through unknown pathway) the epigenetic mechanisms such as DNA methylation and histone acetylation to increase the transcription of memory enhancing genes leading to increased synthesis of plasticity related proteins. The nucleosome is unwrapped in the presence of the NE-induced signaling leading to expose the site of the epigenetic modification at the DNA and the Histone tails. Therefore, the condensed heterochromatin becomes activated euchromatin and thus facilitates further process of transcription. DNMT (DNA n-methyl transferase) and HAT (Histone acetyl transferase) are the enzymes responsible for the tagging of the DNA and histone proteins(H3) by adding one methyl molecule and one acetyl molecule to the DNA and H3 proteins respectively. Other post-translational modifications such as histone phosphorylation, ubiquitination, methylation, etc., are not shown in this figure to avoid the clumsiness.
